Relations of Homo sapiens all-cis-docosa-7,10,13,16-tetraenoic acid in Recon X, through Pathway Commons
These relations were computed from reaction records, so a cited paper may support only one of the underlying steps.

all-cis-docosa-7,10,13,16-tetraenoic acid is produced from adenosine 5'-monophosphate [PMID 15292367].
all-cis-docosa-7,10,13,16-tetraenoic acid is used to produce adenosine 5'-monophosphate [PMID 15292367].
all-cis-docosa-7,10,13,16-tetraenoic acid reacts with coenzyme A(4-) [PMID 15292367].